MNXR175979: RXN-11308.c

Reaction: 3 (9Z)-octadecenoate + H2O = CO2 + tetra-acyl estolide
Not balanced or not checked.
Compounds:
- (9Z)-octadecenoate (MNXM1364393; chebi:30823), C18H33O2, charge -1, SMILES CCCCCCCC/C=C\CCCCCCCC(=O)[O-]
- H2O (WATER; mnx:WATER), H2O, charge 0, SMILES [H]O[H]
- CO2 (MNXM13; chebi:16526), CO2, charge 0, SMILES O=C=O
- tetra-acyl estolide (MNXM17578; metacycM:CPD-12262), C75H132O11, charge 0, SMILES O=C(CCCCCCC/C=C\C/C=C\CCCCCO)OCCCCC/C=C\C/C=C\CCCCCCCC(=O)O[C@@H](CO)COC(=O)CCCCCCC/C=C\CCCCCCCCOC(=O)CCCCCCC/C=C\CCCCCCCCO

The same reaction in each source database:
- ModelSEED rxn21624 (RXN-11308.c): H2O + 3 Oleate = CO2 + H+ + estolide
